One subsystem of Published model iCR744, a genome-scale metabolic model of an organism that the file does not name: 1 reaction and 8 genes.
The model file names no subsystems; reactions are grouped by the subsystem or pathway that their identifiers have in BiGG, VMH, KEGG or MetaCyc, so a group may be only a fragment of its pathway.

reaction | equation | compartment | EC | gene rule | PMID
ATP synthase (four protons for one ATP) | adp [cytoplasm] + 4 h [extracellular] + pi [cytoplasm] → atp [cytoplasm] + h2o [cytoplasm] + 3 h [cytoplasm] | several | - | Rfer_1165 and Rfer_1161 and Rfer_1162 and Rfer_1169 and Rfer_1163 and Rfer_1166 and Rfer_1168 and Rfer_1167 | -

Subsystem: Respiration